Organism: Homo sapiens

Ligands in cell-cell communication lists:
1. CD47 (Leukocyte surface antigen CD47): listed by Cellinker (via LIANA)
2. ERBB2 (Receptor tyrosine-protein kinase erbB-2): listed by OmniPath ligrecextra
3. FAM3C (Protein FAM3C): listed by CellPhoneDB (via LIANA)
4. KLRD1 (Natural killer cells antigen CD94): listed by OmniPath ligrecextra
5. TSHB (Thyrotropin subunit beta): listed by CellPhoneDB (via LIANA)

Receptor: HLA-C
Protein name: HLA class I histocompatibility antigen, C alpha chain